Reaction: urea + 3-Nitroaniline = 1-Nitro-3-guanidinobenzene + H2O
Mass and charge balanced.
Compounds:
- urea (MNXM117; chebi:16199), CH4N2O, charge 0, SMILES [H]N([H])C(=O)N([H])[H]
- 3-Nitroaniline (MNXM166216; sabiorkM:23376), C6H6N2O2, charge 0, SMILES NC1=CC([N+](=O)[O-])=CC=C1
- 1-Nitro-3-guanidinobenzene (MNXM165494; sabiorkM:23381), C7H8N4O2, charge 0, SMILES N=C(NC1=CC=CC=C1)N[N+](=O)[O-]
- H2O (WATER; mnx:WATER), H2O, charge 0, SMILES [H]O[H]

The same reaction in each source database:
- SABIO-RK: H2O + 1-Nitro-3-guanidinobenzene = Urea + 3-Nitroaniline

Names: arginase
EC numbers: 3.5.3.1 (arginase)
Source identifiers: SABIO-RK 9596
MetaNetX MNXR133830
